MNXR176055: 3-oxo-glutaryl-[acp] methyl ester synthase

Reaction: CO2 + a 3-oxoglutaryl-[acp] methyl ester + CoA = Malonyl-[acp] methyl ester + Malonyl-acyl-carrierprotein-
Not balanced or not checked.
Compounds:
- CO2 (MNXM13; chebi:16526), CO2, charge 0, SMILES O=C=O
- a 3-oxoglutaryl-[acp] methyl ester (MNXM725936; metacycM:3-Ketoglutaryl-ACP-methyl-ester), C20H31N3O12PS*2, charge -1, SMILES [*]N[C@@H](COP(=O)([O-])OCC(C)(C)[C@@H](O)C(=O)NCCC(=O)NCCSC(=O)CC(=O)CC(=O)OC)C([*])=O
- CoA (MNXM727276; chebi:57287), C21H32N7O16P3S, charge -4, SMILES CC(C)(COP(=O)([O-])OP(=O)([O-])OC[C@H]1O[C@@H](N2C=NC3=C2N=CN=C3N)[C@H](O)[C@@H]1OP(=O)([O-])[O-])[C@@H](O)C(=O)NCCC(=O)NCCS
- Malonyl-[acp] methyl ester (MNXM728994; keggC:C19673), C4H5O3S*, charge 0, SMILES [*]SC(=O)CC(=O)OC
- Malonyl-acyl-carrierprotein- (MNXM731940; seedM:cpd11492)
EC numbers: 2.3.1.180 (beta-ketoacyl-[acyl-carrier-protein] synthase III)

The same reaction in each source database:
- ModelSEED rxn21856 (3-oxo-glutaryl-[acp] methyl ester synthase; RXN-11474.c): Malonyl-acyl-carrierprotein- + Malonyl-CoA methyl ester = CoA + CO2 + 3-Ketoglutaryl-ACP-methyl-ester
